Organism: Pseudomonas aeruginosa PAO1
Source: PAMDB

Proteins:
xylulose kinase (mtlY, PA2343)

Metabolites:
Hydrogen ion; ATP; ADP; D-xylulose; D-xylulose 5-phosphate

Pathway: xylose degradation I (XYLCAT-PWY)